BASC (Ab C-20) complex (BRCA1-associated genome surveillance complex)

Organism: Homo sapiens

Subunits
Breast cancer type 1 susceptibility protein (BRCA1, UniProt P38398), EC 6.3.2.-. E3 ubiquitin-protein ligase that specifically mediates the formation of 'Lys-6'-linked polyubiquitin chains and plays a central role in DNA repair by facilitating cellular responses to DNA damage. It is unclear whether it also mediates the formation of other types of polyubiquitin chains. The E3 ubiquitin-protein ligase activity is required for its tumor suppressor function. The BRCA1-BARD1 heterodimer coordinates a diverse range of cellular pathways such as DNA damage repair, ubiquitination and transcriptional regulation to maintain genomic stability. Regulates centrosomal microtubule nucleation. Required for normal cell cycle progression from G2 to mitosis. Required for appropriate cell cycle arrests after ionizing irradiation in both the S-phase and the G2 phase of the cell cycle. Involved in transcriptional regulation of P21 in response to DNA damage. Required for FANCD2 targeting to sites of DNA damage. May function as a transcriptional regulator. Inhibits lipid synthesis by binding to inactive phosphorylated ACACA and preventing its dephosphorylation. Contributes to homologous recombination repair (HRR) via its direct interaction with PALB2, fine-tunes recombinational repair partly through its modulatory role in the PALB2-dependent loading of BRCA2-RAD51 repair machinery at DNA breaks. Component of the BRCA1-RBBP8 complex which regulates CHEK1 activation and controls cell cycle G2/M checkpoints on DNA damage via BRCA1-mediated ubiquitination of RBBP8.
DNA mismatch repair protein Msh6 (MSH6, UniProt P52701). Component of the post-replicative DNA mismatch repair system (MMR). Heterodimerizes with MSH2 to form MutS alpha, which binds to DNA mismatches thereby initiating DNA repair. When bound, MutS alpha bends the DNA helix and shields approximately 20 base pairs, and recognizes single base mismatches and dinucleotide insertion-deletion loops (IDL) in the DNA. After mismatch binding, forms a ternary complex with the MutL alpha heterodimer, which is thought to be responsible for directing the downstream MMR events, including strand discrimination, excision, and resynthesis. ATP binding and hydrolysis play a pivotal role in mismatch repair functions. The ATPase activity associated with MutS alpha regulates binding similar to a molecular switch: mismatched DNA provokes ADP-->ATP exchange, resulting in a discernible conformational transition that converts MutS alpha into a sliding clamp capable of hydrolysis-independent diffusion along the DNA backbone. This transition is crucial for mismatch repair. MutS alpha may also play a role in DNA homologous recombination repair. Recruited on chromatin in G1 and early S phase via its PWWP domain that specifically binds trimethylated 'Lys-36' of histone H3 (H3K36me3): early recruitment to chromatin to be replicated allowing a quick identification of mismatch repair to initiate the DNA mismatch repair reaction.
DNA repair protein RAD50 (RAD50, UniProt Q92878), EC 3.6.-.-. Component of the MRN complex, which plays a central role in double-strand break (DSB) repair, DNA recombination, maintenance of telomere integrity and meiosis. The complex possesses single-strand endonuclease activity and double-strand-specific 3'-5' exonuclease activity, which are provided by MRE11A. RAD50 may be required to bind DNA ends and hold them in close proximity. This could facilitate searches for short or long regions of sequence homology in the recombining DNA templates, and may also stimulate the activity of DNA ligases and/or restrict the nuclease activity of MRE11A to prevent nucleolytic degradation past a given point. The complex may also be required for DNA damage signaling via activation of the ATM kinase. In telomeres the MRN complex may modulate t-loop formation.